L-isoleucine biosynthesis in Caldicellulosiruptor bescii (strain ATCC BAA-1888 / DSM 6725 / KCTC 15123 / Z-1320) (Anaerocellum thermophilum)

Class: Amino-acid biosynthesis

Sub-pathway: L-isoleucine from 2-oxobutanoate
Step 2 of 4: Ketol-acid reductoisomerase (NADP(+)), gene ilvC (Athe_0504), UniProt B9MNV1, EC 1.1.1.86
  (2R)-2,3-dihydroxy-3-methylbutanoate + NADP(+) = (2S)-2-acetolactate + NADPH + H(+) [RHEA:22068]
  (2R,3R)-2,3-dihydroxy-3-methylpentanoate + NADP(+) = (S)-2-ethyl-2-hydroxy-3-oxobutanoate + NADPH + H(+) [RHEA:13493]
  Cofactors: Mg(2+)
  Function: Involved in the biosynthesis of branched-chain amino acids (BCAA). Catalyzes an alkyl-migration followed by a ketol-acid reduction of (S)-2-acetolactate (S2AL) to yield (R)-2,3-dihydroxy-isovalerate. In the isomerase reaction, S2AL is rearranged via a Mg-dependent methyl migration to produce 3-hydroxy-3-methyl-2-ketobutyrate (HMKB). In the reductase reaction, this 2-ketoacid undergoes a metal-dependent reduction by NADPH to yield (R)-2,3-dihydroxy-isovalerate.
  Evidence for the pathway: by sequence model
Step 3 of 4: Dihydroxy-acid dehydratase, gene ilvD (Athe_0665), UniProt B9MPM8, EC 4.2.1.9
  (2R)-2,3-dihydroxy-3-methylbutanoate => 3-methyl-2-oxobutanoate + H2O [RHEA:24809]
  (2R,3R)-2,3-dihydroxy-3-methylpentanoate => (S)-3-methyl-2-oxopentanoate + H2O [RHEA:27694]
  Cofactors: [2Fe-2S] cluster, Mg(2+)
  Evidence for the pathway: by sequence model
